# 7,8-dihydro-7-hydroxy-8-S-glutathionyl-benzo[a]pyrene hydrolase
KEGG reaction R07084

Equation:
Benzo[a]pyrene-7,8-dihydrodiol + Glutathione <=> 7,8-Dihydro-7-hydroxy-8-S-glutathionyl-benzo[a]pyrene + H2O

Compounds:
* H2O (C00001, H2O)
* Glutathione (C00051, C10H17N3O6S)
* Benzo[a]pyrene-7,8-dihydrodiol (C14852, C20H14O2)
* 7,8-Dihydro-7-hydroxy-8-S-glutathionyl-benzo[a]pyrene (C14856, C30H29N3O7S)

Substrate-product pairs:
* Glutathione / 7,8-Dihydro-7-hydroxy-8-S-glutathionyl-benzo[a]pyrene (RC01704)
* Benzo[a]pyrene-7,8-dihydrodiol / 7,8-Dihydro-7-hydroxy-8-S-glutathionyl-benzo[a]pyrene (RC01767)

Pathways:
* Metabolism of xenobiotics by cytochrome P450 (map00980)

Enzymes:
* glutathione transferase (EC 2.5.1.18)

Orthologs:
* glutathione S-transferase (GST, gst, K00799): human GSTO2, GSTA5, GSTT4, GSTA1, GSTA2, GSTA3, GSTA4, GSTM1, GSTM2, GSTM3, GSTM4, GSTM5, GSTP1, GSTT1, GSTT2, MGST1, MGST2, MGST3, GSTT2B, GSTO1; budding yeast GTT1, URE2; Arabidopsis GSTF7, GSTF6, GSTF5, GSTF4, GSTU18, ERD9, GSTU24, GSTU25, GSTU26, GSTU13, GSTU14, GSTF14, GSTU28, GSTU15, GSTU16, AT1G65820, GSTU12, GSTU11, GSTU10, GSTU23, GSTU22, GSTU21, GSTU20, GSTU19, GSTF3, GSTU7, GSTU6, GSTU5, GSTU4, GSTU3, GSTU2, GSTU1, GSTF9, GSTF10, GSTF8, GSTF11, GSTU8, GSTU27, GSTL2, ATGSTF13, GSTF2, GSTL1, GSTL3, GSTF12, GSTT1, GSTT3, GSTT2, GSTU9; E. coli gstB, gstA, yfcF
* prostaglandin-H2 D-isomerase / glutathione transferase (HPGDS, K04097): human HPGDS
* glutathione S-transferase kappa 1 (GSTK1, K13299): human GSTK1
* glutathione S-transferase P (GSTP, K23790): human GSTP1

Comment:
* glutathione S-transferase
